SynGO synapse annotation of Grin3a
GO-CAM causal activity model. Organism: Mus musculus.
Rationale: Background: "Two forms of tLTD are expressed at L2/3 synapses within developing sensory cortices: one that depends on calcium influx through postsynaptic NMDARs (Froemke et al., 2005), and another that depends on preNMDAR-mediated signaling (Banerjee et al., 2009; Bender et al., 2006; Corlew et al., 2007; Rodríguez-Moreno et al., 2011)." Fig.2: "L4-L2/3 tLTD in Dark-Reared Mice Requires PreNMDARs and Is Lost after Visual Experience" - "These data suggest that tLTD in DR mice requires glutamate binding and ionotropic signaling through nonpostsynaptic, and putatively presynaptic, NMDARs, similar to what is observed during early visual cortical development (Corlew et al., 2007)." Fig.3: "Dark Rearing Enhances PreNMDAR-Mediated Glutamate Release at High Frequencies" - "... these data indicate that visual experience alters presynaptic glutamate release at L2/3 synapses in a frequency- and NMDAR-dependent manner." Fig.5: "Dark Rearing Upregulates the GluN3A Subunit, which Is Required for tLTD Induction in DR Mice" - "Dark rearing also increased the expression of the GluN3A NMDAR subunit compared to age-matched NR controls (Figure 5B). This suggests a previously unknown regulation of synaptic GluN3A expression by visual experience." - "dark rearing preserved tLTD induction in wild-type, but not Grin3A-/-, mice (Figures 5D and 5E). " - "These results demonstrate that visual deprivation-induced enhancement of tLTD and glutamate release requires GluN3A". Experimental description: "Experimental mice were raised under the animal care ..."
Gene products: Grin3a

Annotated activities:
1. activity of Grin3a [knockout, patch-clamp recording: PMID 25144876]
   part of: presynaptic modulation of chemical synaptic transmission (occurs in glutamatergic synapse (part of neocortex)) [PMID 25144876]